Pathway figure: Genes involved in B-cell receptor signaling which converges to mitogen-activated protein (MAP) kinase pathway, nuclear factor KB (NFKB) pathway, and phosphoinositide 3-kinase (PI3K) pathway are the therapeutic targets of B-cell lymphomas
Paper: Molecular Testing of Lymphoproliferative Disorders: Current Status and Perspectives. Yoon Kyung Jeon, et al. J Pathol Transl Med. 2017 May;51(3):224-241. PMC5445208, F6
Possible Homo sapiens genes, matched automatically to the figure's text: SYK, BTK, CARD11, MALT1, BCL10, MTOR, PI3, CD79B, CD79A, IGH

Caption: Genes involved in B-cell receptor signaling which converges to mitogen-activated protein (MAP) kinase pathway, nuclear factor κB (NF-κB) pathway, and phosphoinositide 3-kinase (PI3K) pathway are the therapeutic targets of B-cell lymphomas. MAPK, mitogen-activated protein kinase; MAPKK, mitogen-activated protein kinase kinase; MAPKKK, mitogen-activated protein kinase kinase kinase; mTOR, mammalian target of rapamycin. Modified from Young et al. Semin Hematol 2015;52:77-85, with permission of Elsevier [].
